CXCR4 (chemokine (C-X-C motif) receptor 4)
Signalling relations curated in SPIKE. Organism: Homo sapiens.

Member of: Rhodopsin-gamma (family)
Upstream: KLF2 inhibits (-) CXCR4 by transcription regulation [Uchida 2009, PMID 19671192]
Upstream: MIR146A inhibits (-) CXCR4. Luciferase activity assay [Labbaye 2008, PMID 18568019]
Upstream: HIF1A/ARNT regulates (effect not stated) CXCR4 by transcription regulation [Staller 2003, PMID 13679920]
Interacts with: JAK3 (IP) [PMID 16189514]; MYH9 (Y2H) [PMID 17145710]; GRK3 (IP) [PMID 11668182, 16189514]; CD74 [PMID 19665027]; PTK2 [PMID 11668182]; PTPN6 (IP) [PMID 16189514]; CCR5 (Y2H) [PMID 15660419, 17145710]